Caption: Illustration of pathophysiological mechanisms of EL-induced intestinal fluid secretion and intestinal barrier disruption in mice. (1) EL produces CT, which induces intestinal barrier disruption. (2) LPS derived from EL translocates to the serosal side of intestinal epithelial cells (IEC) and binds to TLR-4 in both IEC and immune cells. (3) NF-κB activation leads to COX-2 expression and increased PGE2 production. (4) PGE2 binds to EP2 and EP4 receptors on IEC, resulting in generation of intracellular cAMP. (5) Intracellular cAMP elevation together with crosstalk to the Ca2+-dependent signaling pathway induces intestinal Cl- secretion via CFTR and CaCC, and causes intestinal barrier disruption. In addition, NO derived from NF-κB-mediated iNOS expression is involved in EL-induced intestinal barrier disruption.
Paper: Pathophysiological mechanisms of diarrhea caused by the Vibrio cholerae O1 El Tor variant: an in vivo study in mice. Saravut Satitsri, et al. Virulence. 2016;7(7):789-805. PMC5029298, F9
Pathway figure: Illustration of pathophysiological mechanisms of EL-induced intestinal fluid secretion and intestinal barrier disruption in mice
